RHEA:38907: (R,S)-reticuline 7-O-methyltransferase

Enzyme classification: EC 2.1.1.291, (R,S)-reticuline 7-O-methyltransferase
Equation: (R)-reticuline + S-adenosyl-L-methionine = (R)-laudanine + S-adenosyl-L-homocysteine + H(+)
Left side:
- (R)-reticuline [(R)-reticulinium(1+)]: CHEBI:58144; formula C19H24NO4, charge 1; SMILES COc1ccc(C[C@@H]2c3cc(O)c(OC)cc3CC[NH+]2C)cc1O
- S-adenosyl-L-methionine [S-adenosyl-L-methionine zwitterion]: CHEBI:59789; formula C15H23N6O5S, charge 1; SMILES C[S+](CC[C@H]([NH3+])C(=O)[O-])C[C@H]1O[C@@H](n2cnc3c(N)ncnc32)[C@H](O)[C@@H]1O
Right side:
- (R)-laudanine [(R)-laudanine(1+)]: CHEBI:76001; formula C20H26NO4, charge 1; SMILES COc1ccc(C[C@@H]2c3cc(OC)c(OC)cc3CC[NH+]2C)cc1O
- S-adenosyl-L-homocysteine [S-adenosyl-L-homocysteine zwitterion]: CHEBI:57856; formula C14H20N6O5S, charge 0; SMILES Nc1ncnc2c1ncn2[C@@H]1O[C@H](CSCC[C@H]([NH3+])C(=O)[O-])[C@@H](O)[C@H]1O
- H(+) [hydron]: CHEBI:15378; formula H, charge 1; SMILES [H+]
Reaction SMILES (left to right): COC1=CC=C(C[C@@H]2C3=C(C=C(OC)C(O)=C3)CC[NH+]2C)C=C1O.C[S+](CC[C@H]([NH3+])C(=O)[O-])C[C@H]1O[C@@H](N2C=NC3=C2N=CN=C3N)[C@H](O)[C@@H]1O>>COC1=CC=C(C[C@@H]2C3=C(C=C(OC)C(OC)=C3)CC[NH+]2C)C=C1O.NC1=NC=NC2=C1N=CN2[C@@H]1O[C@H](CSCC[C@H]([NH3+])C(=O)[O-])[C@@H](O)[C@H]1O.[H+]
Status: approved, chemically balanced.
Gene Ontology function: GO:0102917 (R,S)-reticuline 7-O-methyltransferase activity
Cross-references: MetaCyc RXN-8701; KEGG R08788

Enzymes curated in Swiss-Prot (1 proteins, 1 organisms):
- Papaver somniferum (Opium poppy): 7OMT, (R,S)-reticuline 7-O-methyltransferase (Q6WUC2; experimental; PMID:14675446)

Literature: PMID:14675446, PMID:15353584
